SMIM11 (Homo sapiens): relations recorded in Comparative Toxicogenomics Database
This database curates links between chemicals and genes. Its gene-to-gene pairs are inferred by rule, often only because both genes are linked to the same chemical, so the cited papers may not show a direct effect.

SMIM11 has its expression controlled by INS [PMID 28628672]; NOG [PMID 27188386].
SMIM11 is affected by 17beta-estradiol [PMID 21632981]; 2,3,7,8-tetrachlorodibenzodioxine [PMID 20106945, 21632981]; 3-isobutyl-1-methyl-7H-xanthine [PMID 28628672]; aflatoxin B1 [PMID 21632981]; all-trans-retinoic acid [PMID 23724009, 33167477]; amiodarone [PMID 19774075]; benzo[a]pyrene [PMID 21632981, 27901495]; benzo[e]pyrene [PMID 30157460]; bisphenol A [PMID 28159858, 28628672, 37244401]; bortezomib [PMID 20977926]; copper(II) sulfate [PMID 19549813]; cyclosporin A [PMID 20106945, 21632981]; dexamethasone [PMID 28628672]; dorsomorphin [PMID 27188386]; entinostat [PMID 26272509, 27188386]; ethylparaben [PMID 37690743]; indometacin [PMID 28628672]; methapyrilene [PMID 30157460]; nickel atom [PMID 25583101]; valproic acid [PMID 23179753].